Organism: Homo sapiens

Steps, following the curated links (steps without a link are placed after those that make their inputs):

Step 1: NEK2 phosphorylates CD274
Inputs: CD274
Outputs: p-T194,T210-CD274
Takes place in: endoplasmic reticulum membrane
Catalysed by: NEK2 [endoplasmic reticulum lumen], protein serine/threonine kinase activity (EC 2.7.11.-)
Never in mitosis gene A-related kinase 2 (NEK2) phosphorylates PD-L1 (CD274) at T194 and T210 residues and maintain its stability by preventing ubiquitin-proteasome pathway-mediated degradation of PD-L1 in the ER lumen. A NEK binding motif (F/LXXS/T) was identified in the glycosylation-rich region of PD-L1 (Zhang et al, 2021).
Where:
  p-T194,T210-CD274: with O-phospho-L-threonine at 194, O-phospho-L-threonine at 210
References, PMID: 34315872
Follows, from another pathway: CD274 translation

Step 2: GSK3B phosphorylates CD274
Inputs: CD274 [endoplasmic reticulum membrane] + ATP [endoplasmic reticulum lumen]
Outputs: ADP [endoplasmic reticulum lumen] + p-S184,T180-CD274 [endoplasmic reticulum membrane]
Catalysed by: GSK3B [endoplasmic reticulum lumen], protein serine/threonine kinase activity (EC 2.7.11.-)
Negative regulators: N-glycosylated CD274 [endoplasmic reticulum membrane] | p-T194,T210-CD274 [endoplasmic reticulum membrane]
Glycogen synthase kinase 3β (GSK3β) is a serine/threonine protein kinase that interacts with PD-L1 (CD274) and induces phosphorylation-dependent proteasome degradation of PD-L1 by β-TrCP-SCF (BTRC-SCF) complex (Li et al., 2016, Schulz et al., 2019). GSK3β induced phosphorylation of non-glycosylated PD-L1 at T180 and S184 sites which also antagonizes the glycosylation of PD-L1 at N192, N200 and N219 sites. Glycosylation of PD-L1 also hinder the phsophorylation of PD-L1 by GSK3B competitively (Li et al., 2016). NEK2 negatively regulate this process by phosphorylating PD-L1 at T194 and T210 residue (Zhang et al., 2021).
Where:
  p-S184,T180-CD274: with O-phospho-L-serine at 184, O-phospho-L-threonine at 180
  N-glycosylated CD274: with N-glycosylated residue at 192, N-glycosylated residue at 200, N-glycosylated residue at 219
References, PMID: 27572267, 30728908, 34315872
Follows, from another pathway: CD274 translation
Leads to: step 3

Step 3: Transport of p-S184,T180-CD274 to cytosol
Inputs: p-S184,T180-CD274 [endoplasmic reticulum membrane]
Outputs: p-S184,T180-CD274 [cytosol]
Phosphorylation of PD-L1 (CD274) at S184 andT180 by GSK3β targets it for the β-TrCP-SCF- mediated proteasomal degradation. β-TrCP (BTRC) interacts with the cytoplasmic interface of ER-localized PD-L1 and induces SCF-mediated ubiquitination and proteasomal degradation of PD-L1 in the cytosol (Li et al, 2016).
References, PMID: 27572267
Leads to: step 4

Step 4: p-S184,T180-CD274 binds to BTRC-SCF E3 ubiquitin ligase complex
Inputs: BTRC:CUL1:RBX1:SKP1 + p-S184,T180-CD274
Outputs: p-S184,T180-CD274:BTRC E3 complex
Takes place in: cytosol
β-TrCP (BTRC) is the substrate recognizing subunit of the E3 ubiquitin ligase complex SCF (Skip-Cullin-F-box). PD-L1 (CD274) contains a β-TrCP destruction box domain next to GSK3β phosphorylation sites that facilitates binding of β-TrCP with PD-L1. Using six histidine-tagged ubiquitin to pull down substrates that covalently conjugated with ubiquitin, Li et al, 2016 shows that β-TrCP-SCF complex catalyses PD-L1 ubiquitination in the presence of GSK3β. Deletion of the destruction box domain or mutation of the GSK3B phosphorylation motif abrogates GSK3β-mediated PD-L1 ubiquitination and proteasomal degradation, reflecting the involvement of β-TrCP-SCF ubiquitin-E3 ligase activity in PD-L1 stability.
Where:
  BTRC:CUL1:RBX1:SKP1 = complex of RBX1, BTRC, Skp1, Cul1
  p-S184,T180-CD274:BTRC E3 complex = complex of BTRC:CUL1:RBX1:SKP1, p-S184,T180-CD274
References, PMID: 27572267
Leads to: step 5

Step 5: Ubiquitination of CD274 by BTRC-SCF E3-ligase complex
Inputs: p-S184,T180-CD274:BTRC E3 complex + 3 ubiquitin
Outputs: polyUb-p184,T189-CD274:BTRC E3 complex
Takes place in: cytosol
Catalysed by: BTRC:CUL1:RBX1:SKP1, ubiquitin-protein transferase activity (EC 6.3.2.19)
β-TrCP-SCF complex catalyses PD-L1(CD274) polyubiquitination in the presence of GSK3β. Deletion of the destruction box domain or mutation of the GSK3B phosphorylation motif abrogates GSK3β-mediated PD-L1 ubiquitination and proteasomal degradation, reflecting the involvement of β-TrCP ubiquitin-E3 ligase activity in PD-L1 stability (Li et al., 2016)
Where:
  ubiquitin = any of RPS27A(1-76), UBA52(1-76), UBB(1-76), UBB(77-152), UBB(153-228), UBC(1-76), UBC(77-152), UBC(153-228), UBC(229-304), UBC(305-380), UBC(381-456), UBC(457-532), UBC(533-608), UBC(609-684)
  polyUb-p184,T189-CD274:BTRC E3 complex = complex of p-S184,T180-CD274:BTRC E3 complex, ubiquitin
References, PMID: 27572267
Leads to: step 7, step 6

Step 6: Deubiquitination of CD274
Inputs: polyUb-p184,T189-CD274:BTRC E3 complex
Outputs: p-S184,T180-CD274:BTRC E3 complex + ubiquitin
Takes place in: cytosol
Catalysed by: CSN5 (COPS5), deubiquitinase activity (active unit: CSN5 (COPS5))
COP9 signalosome 5 (CSN5) poses deubiquitination activity and is known to regulate the SCF (Skp1- cullinF-box)-containing complexes. In the study by Lim et al., 2016, CSN5 induced by TNF-alpha signalling was shown to augment PD-L1 (CD274) stability by deubiquitinating PD-L1.
References, PMID: 33354502, 27866850

Step 7: Ubiquitinated CD274 is degraded by the 26S proteasome
Inputs: polyUb-p184,T189-CD274:BTRC E3 complex
Outputs: BTRC:CUL1:RBX1:SKP1 + 3 ubiquitin
Takes place in: cytosol
Catalysed by: 26S proteasome, endopeptidase activity
PD-L1 (CD274) is targeted for 26S proteasomal degradation through phosphorylation by GSK3B and the subsequent ubiquitination by the beta-TrCP-SCF E3 ubiquitin ligase complex (Li et al., 2016).
Where:
  26S proteasome = complex of 20S CP, 19S regulatory particle
  20S CP = complex of 2 20S CP inner ring, 2 20S CP outer ring
  20S CP inner ring = complex of PSMB3, PSMB7, PSMB5, PSMB6, PSMB4, PSMB2, PSMB1
  20S CP outer ring = complex of PSMA6, PSMA3, PSMA7, PSMA1, PSMA5, PSMA2, PSMA4
  19S regulatory particle = complex of 19S RP lid, 19S RP base
  19S RP lid = complex of PSMD8, LP2
  LP2 = complex of 19S RP Lid Module 1, 19S RP LP3
  19S RP Lid Module 1 = complex of PSMD11, RPN8:RPN5:RPN9:RPN11
  RPN8:RPN5:RPN9:RPN11 = complex of PSMD14, PSMD7, PSMD12, PSMD13
  19S RP LP3 = complex of PSMD6, PSMD3, SEM1
  19S RP base = complex of ADRM1, PSMD1, RPT5:RPT4, PSMC2:PSMC1:PSMD2, RPT3:RPT6
  RPT5:RPT4 = complex of PSMC6, PSMC3
  PSMC2:PSMC1:PSMD2 = complex of RPT1:RPT2, PSMD2
  RPT1:RPT2 = complex of PSMC1, PSMC2
  RPT3:RPT6 = complex of PSMC5, PSMC4
References, PMID: 27572267

Genes (44): ADRM1, BTRC, CD274, COPS5, CUL1, GSK3B, NEK2, PSMA1, PSMA2, PSMA3, PSMA4, PSMA5, PSMA6, PSMA7, PSMB1, PSMB2, PSMB3, PSMB4, PSMB5, PSMB6, PSMB7, PSMC1, PSMC2, PSMC3, PSMC4, PSMC5, PSMC6, PSMD1, PSMD11, PSMD12, PSMD13, PSMD14, PSMD2, PSMD3, PSMD6, PSMD7, PSMD8, RBX1, RPS27A, SEM1, SKP1, UBA52, UBB, UBC

These steps make up the pathway: GSK3B-mediated proteasomal degradation of PD-L1(CD274)
Reactome R-HSA-9929356

Parent pathway: Regulation of PD-L1(CD274) Post-translational modification

Post-translational modifications (PTMs) of PD-L1 (CD274) play an important regulatory role in modulating immune tolerance in normal physiology. The same mechanism is hijacked by cancer cells to enable immune evasion (Hsu et al., 2018, Dai et al., 2022, Yu et al., 2021). PD-L1 protein levels are tightly controlled by multiple mechanisms such as phosphorylation, glycosylation, ubiquitination, etc. (Feng et al., 2023). GSK3B is a serine-threonine kinase known to be regulated by multiple growth factor signalling pathways like EGFR, WNT, etc. GSK3B is constitutively active and phosphorylation by upstream pathways inactivates its kinase activity. GSK3B regulates PD-L1 protein stability and glycosylation. GSK3B phosphorylation of PD-L1 at T180 and S184 induces proteasomal degradation of PD-L1 and inhibits its glycosylation. GSK3B-induced phosphorylation facilitates binding of PD-L1 with β-TrCP (BTRC), a substrate recognition subunit of the SCF E3 ubiquitin ligase complex, which promotes PD-L1 ubiquitination and routes it for proteasomal degradation (Li et al, 2016, Schulz et al., 2019). Moreover, MET phosphorylates GSK3B at tyrosine 56, resulting in GSK3B activation and promotion of PD-L1 degradation (Li etal, 2019).
References, PMID: 30711629, 27572267, 33831533, 30728908, 30442814, 34829931, 37554324